MNXR106232: Resistance-Nodulation-Cell Division (RND)

Reaction: hydrogencarbonate (MNXM1094693) [side 1] + prostaglandin I2 (MNXM1197) [side 2] + glutathione (MNXM490899) [side 1] = hydrogencarbonate (MNXM1094693) [side 2] + prostaglandin I2 (MNXM1197) [side 1] + glutathione (MNXM490899) [side 2]
Mass and charge balanced. Transport between compartments.
Compounds:
- hydrogencarbonate (MNXM1094693; chebi:17544), CHO3, charge -1, SMILES [H]OC(=O)[O-]
- prostaglandin I2 (MNXM1197; chebi:57403), C20H31O5, charge -1, SMILES CCCCC[C@H](O)/C=C/[C@@H]1[C@H]2C/C(=C/CCCC(=O)[O-])O[C@H]2C[C@H]1O
- glutathione (MNXM490899; chebi:57925), C10H16N3O6S, charge -1, SMILES [NH3+][C@@H](CCC(=O)N[C@@H](CS)C(=O)NCC(=O)[O-])C(=O)[O-]
EC numbers: 2.A.60.1.2

The same reaction in each source database:
- BiGG r2335 (Resistance-Nodulation-Cell Division (RND)): Reduced glutathione [extracellular] + Bicarbonate [extracellular] + Prostaglandin I2 [cytosol] = Reduced glutathione [cytosol] + Bicarbonate [cytosol] + Prostaglandin I2 [extracellular]
